Pathway figure: Metabolic and vascular effects of insulin
Paper: Systemic Inflammation and Cardiovascular Comorbidity in Psoriasis Patients: Causes and Consequences. Wolf-Henning Boehncke. Front Immunol. 2018;9:579. PMC5895645, Figure 1
Candidate Mus musculus genes, from OCR of the figure and alias matching: ras, Irs1, Apk

Caption: Metabolic and vascular effects of insulin. Under physiologic conditions, the activated insulin receptor on endothelial cells leads to phosphorylation of endothelial nitric oxide synthase (eNOS) via activation of insulin receptor substrate (IRS) and phosphoinositide-3-kinase (a). This results in vasodilation via NO production. This branch also regulates GLUT4 translocation and glucose uptake in muscle cells. The mitogen-activated protein kinase (MAPK) pathway controls secretion of vasoconstrictive ET-1 in endothelial cells, and cell growth and mitogenesis in cells at large. Inflammation reduces NO production via blocking insulin receptor signaling at the level of the IRS-1 (b).
